Regulator: CCKBR
Type: protein
Organism: Homo sapiens
Identifier: P32239
Protein name: Gastrin/cholecystokinin type B receptor

Targets:
CCKBR up-regulates the activity of GNA13 by binding. PMID 37742189
CCKBR up-regulates the activity of GNA14 by binding. PMID 31160049
CCKBR up-regulates the activity of GNA15 by binding. PMID 31160049, PMID 37742189
CCKBR up-regulates the activity of GNAI1 by binding. PMID 31160049
CCKBR up-regulates the activity of GNAI3 by binding. PMID 31160049
CCKBR up-regulates the activity of GNAL by binding. PMID 31160049
CCKBR up-regulates the activity of GNAO1 by binding. PMID 31160049, PMID 37742189
CCKBR up-regulates the activity of GNAQ by binding. PMID 31160049, PMID 37742189
CCKBR up-regulates the activity of GNAS by binding. PMID 31160049